Alpha-omega-dicarboxylates (cpd22364) in ModelSEED biochemistry

formula C2HO4R, charge -1; SMILES O=C([O-])*C(=O)O

Synonyms: a dicarboxylate; an alpha omega dicarboxylic acid; an alpha,omega-dicarboxylate; dicarboxylates; dicarboxylic acid dianion; dicarboxylic acid dianions

MetaCyc Alpha-omega-dicarboxylates; ChEBI 28965

Formed in:
- H2O + NAD + OMEGA-ALDEHYDE-FATTY-ACID <=> NADH + 2 H+ + Alpha-omega-dicarboxylates (rxn44522)
- H2O + a monoamide of a dicarboxylate <=> NH3 + Alpha-omega-dicarboxylates (rxn48705)
- O2 + OMEGA-ALDEHYDE-FATTY-ACID + reduced [NADPH--hemoprotein reductase] <=> H2O + 2 H+ + Alpha-omega-dicarboxylates + oxidized [NADPH--hemoprotein reductase] (rxn51116)
Consumed in:
- ATP + CoA + Alpha-omega-dicarboxylates <=> PPi + AMP + H+ + Omega-carboxyacyl-CoAs (rxn19476, EC 6.2.1.23)